Curated chemical-gene interactions, Comparative Toxicogenomics Database
Organism: Rattus norvegicus

The compound results in increased expression of mRNA:
- INS, Neurod1, Neurog3, Nkx2-2 (PMID 14568228)

The compound results in increased expression of protein:
- INS (PMID 14568228)

Interactions in context:
- SB 203580 inhibits the reaction [the compound results in increased expression of INS protein] (PMID 14568228)

Effects on cell and tissue processes:
- the compound results in increased neuron projection morphogenesis, in Pancreas, Acinar Cells, Tumor Cells, Cultured (PMID 14568228)

Compound: conophylline (MeSH C099167)
